Curated chemical-gene interactions, Comparative Toxicogenomics Database
Organism: Salmo trutta

The compound results in increased expression of mRNA:
- ALP, CYP1A, CYP1B1 (PMID 21295820)

The compound results in decreased expression of mRNA:
- ALG2 (PMID 21295820)

Compound: Water Pollutants, Chemical (MeSH D014874)
